Pathway figure: Regulation of the apoptosis signaling pathway by NFAT proteins
Paper: Cell cycle and apoptosis regulation by NFAT transcription factors: new roles for an old player. G P Mognol, et al. Cell Death Dis. 2016 Apr;7(4):e2199. PMC4855676, F5
Automatic matches of the figure's words to Homo sapiens gene names (unchecked): BDNF, TRIM17, BID, BAX, DIABLO, CAD, DDIAS

Caption: Regulation of the apoptosis signaling pathway by NFAT proteins. Schematic representation of the apoptosis regulation. The extrinsic and intrinsic apoptotic pathways are represented. NFAT proteins control cell survival and cell death by regulating the expression of some apoptotic genes. The negative or/and positive regulations driven by NFAT proteins on these apoptotic-related genes are indicated
